Possible Homo sapiens genes, matched automatically to the figure's text: IRF1, ARG1, STAT1, DHX9, MIR1246, NEAT1, TERF2IP, PVT1, IGF2BP3, H19, LTBP1

Caption: ncRNAs implicated in both GBM progression and macrophage polarization. (A). miR-340-5p regulates expression of Periostin to decrease integrin expression. (B). PVT1 stabilizes DHX9, increasing STAT1 signaling. (C). H19 encodes a small immune-related protein which decreases Galectin 9 Signaling. (D). miR-21 and miR-451 are packaged in exosomes and regulate expression of c-Myc. (E). miR-25 and miR-93 are packaged into exosomes and target IRF1 mRNA for degradation. (F). miR-125b and miR-155 are packaged into exosomes and traffic to macrophages to target IL-6 and Arginase 1. (G). miR-1246 is packaged into exosomes and interacts with the STAT3 signaling pathway to increase VEGF signaling. (H). miR-6733-5p travels to macrophages via exosomes, where it targets IGF2BP3. (I). miR-124 has been utilized in exosome research to decrease M2 markers within macrophages. (J). miR106-5p regulates expression of IRF1, decreasing expression of IFNß and related genes. (K). miR-142-3p targets the gp-130 subunit of IL-6, impairing IL-6 signaling in GBM. (L). miR-340-5p targets LTBP1 for degradation, increasing TGFβ signaling. (M). Neat1 stabilizes transcription factors Jun and Fos, increasing expression of TNFα. Created in BioRender. Westemeier-Rice, E. (2025) https://BioRender.com/54uu0p6
Paper: Macrophages in Glioblastoma and How Non-Coding RNAs Impact Their Differentiation. Emily S. Westemeier-Rice, et al. Cells. 2025 Oct;14(19). PMC12523494, F2
Pathway figure: ncRNAs implicated in both GBM progression and macrophage polarization
